Automatic matches of the figure's words to Homo sapiens gene names (unchecked): TGFB3, TGFB2, TGFB1

Caption: TGFβ signal pathway can induce epithelial cells into mesenchymal cells by EMT, and mesenchymal cells show the potential of drug resistance and metastasis. In this study, miR-17, 20a, 20b can inhibit the TGFβ signal pathway by targeting TGFβR2, consequently, inhibition of miR-17, 20a, 20b can induce EMT and lead to cisplatin-resistant and migration in A549/DDP cells.
Paper: miRNA 17 Family Regulates Cisplatin-Resistant and Metastasis by Targeting TGFbetaR2 in NSCLC. Zeyong Jiang, et al. PLoS One. 2014;9(4):e94639. PMC3983236, Figure 5
Pathway figure: miRNA 17 Family Regulates Cisplatin-Resistant and Metastasis by Targeting TGFbetaR2 in NSCLC
